# acyl-CoA:aromatic amino acid N-acetyltransferase
KEGG reaction R13678

Equation
Acyl-CoA + L-Phenylalanine <=> N-Acyl-L-phenylalanine + CoA
